Leptin receptor deficiency
KEGG disease H02060
Category: Endocrine and metabolic disease

Leptin receptor deficiency (LEPRD) is an autosomal recessive condition that causes severe early-onset obesity and pituitary dysfunction. Mutations in LEPR gene encoding leptin receptor cause this disease.

## Genes
- LEPR (leptin receptor)

## Pathways
- Neuroactive ligand-receptor interaction (hsa04080)
- Adipocytokine signaling pathway (hsa04920)
- JAK-STAT signaling pathway (hsa04630)
- AMPK signaling pathway (hsa04152)
- Cytokine-cytokine receptor interaction (hsa04060)

## Networks
- Hormone/cytokine signaling (nt06325)
- JAK-STAT signaling (nt06518)

## Drugs
- Setmelanotide acetate

## Parent group
- Genetic obesity

## Classification
- Human diseases in ICD-11 classification > 05 Endocrine, nutritional or metabolic diseases > Nutritional disorders > Overweight, obesity or specific nutrient excesses > Overweight or obesity > 5B81  Obesity
- Pathway-based classification of diseases > Signal transduction > nt06518  JAK-STAT signaling
- Pathway-based classification of diseases > Endocrine system > nt06325  Hormone/cytokine signaling

## Cross-references
- ICD-11: 5B81.Y
- OMIM: 614963

## References
- Farooqi IS et al. Clinical and molecular genetic spectrum of congenital deficiency of the leptin receptor. N Engl J Med 356:237-47 (2007) doi:10.1056/NEJMoa063988
- Clement K et al. A mutation in the human leptin receptor gene causes obesity and pituitary dysfunction. Nature 392:398-401 (1998) PMID:9537324 [LEPR]
